Organism: Homo sapiens
Source: CollecTRI2
Regulator class: other regulator or complex
Content: signed links from curated resources and from text mining of abstracts (ExTRI2); counts in brackets are statements of an increase or a decrease

Activated targets (1):
- ILK (integrin linked kinase): GOA; PMID 20926685

Regulator: LIMS1 (LIM zinc finger domain containing 1)
